MNXR191103: S-Adenosyl-L-methionine:O-galactoglycan 6-methyltransferase (4hproaraaramegal)

Reaction: S-adenosyl-L-homocysteine + Hyp(4-b1)Ara(2-b1)Ara(2-a1)MeGal = S-adenosyl-L-methionine + Hyp(4-b1)Ara(2-b1)Ara(2-a1)Gal
Not balanced or not checked.
Compounds:
- S-adenosyl-L-homocysteine (MNXM1102167; chebi:57856), C14H20N6O5S, charge 0, SMILES NC1=NC=NC2=C1N=CN2[C@@H]1O[C@H](CSCC[C@H]([NH3+])C(=O)[O-])[C@@H](O)[C@H]1O
- Hyp(4-b1)Ara(2-b1)Ara(2-a1)MeGal (MNXM149073; biggM:4hproaraaramegal)
- S-adenosyl-L-methionine (MNXM1363767; chebi:59789), C15H23N6O5S, charge 1, SMILES C[S+](CC[C@H]([NH3+])C(=O)[O-])C[C@H]1O[C@@H](N2C=NC3=C2N=CN=C3N)[C@H](O)[C@@H]1O
- Hyp(4-b1)Ara(2-b1)Ara(2-a1)Gal (MNXM146574; biggM:4hproaraaragal)

The same reaction in each source database:
- BiGG G6MT2 (S-Adenosyl-L-methionine:O-galactoglycan 6-methyltransferase (4hproaraaramegal)): H+ + Hyp(4-b1)Ara(2-b1)Ara(2-a1)MeGal + S-Adenosyl-L-homocysteine = Hyp(4-b1)Ara(2-b1)Ara(2-a1)Gal + S-Adenosyl-L-methionine
- ModelSEED rxn35342 (S-Adenosyl-L-methionine:O-galactoglycan 6-methyltransferase (4hproaraaramegal); R_G6MT2): S-Adenosyl-L-methionine + Hyp(4-b1)Ara(2-b1)Ara(2-a1)Gal = S-Adenosyl-homocysteine + H+ + Hyp(4-b1)Ara(2-b1)Ara(2-a1)MeGal
